tlr5b (ZFIN:ZDB-GENE-040219-15)
GO-CAM causal activity model. Organism: Danio rerio.

Annotated activities:
- tlr5b acts causally upstream of or within toll-like receptor signaling pathway [genetic interaction: PMID 29555749]
- tlr5b acts causally upstream of or within activation of immune response [mutant phenotype: PMID 26208853]